MNXR153227: Cobalt-precorrin-2 C(20)-methyltransferase

Reaction: S-adenosyl-L-homocysteine + Co-precorrin-3 = S-adenosyl-L-methionine + Cobalt-sirohydrochlorin
Not balanced or not checked.
Compounds:
- S-adenosyl-L-homocysteine (MNXM1102167; chebi:57856), C14H20N6O5S, charge 0, SMILES NC1=NC=NC2=C1N=CN2[C@@H]1O[C@H](CSCC[C@H]([NH3+])C(=O)[O-])[C@@H](O)[C@H]1O
- Co-precorrin-3 (MNXM741455; chebi:60060), C43H40CoN4O16, charge -8, SMILES CC1=C2[N+]3=C(C=C4N5C(=CC6=[N+]7C(=C(CCC(=O)[O-])C6CC(=O)[O-])CC6=C(CCC(=O)[O-])C(CC(=O)[O-])=C1N6[Co-2]573)[C@@H](CCC(=O)[O-])[C@]4(C)CC(=O)[O-])C(CCC(=O)[O-])C2(C)CC(=O)[O-]
- S-adenosyl-L-methionine (MNXM1363767; chebi:59789), C15H23N6O5S, charge 1, SMILES C[S+](CC[C@H]([NH3+])C(=O)[O-])C[C@H]1O[C@@H](N2C=NC3=C2N=CN=C3N)[C@H](O)[C@@H]1O
- Cobalt-sirohydrochlorin (MNXM47447; keggC:C11538), C42H44CoN4O16, charge 0, SMILES C[C@@]1(CC(=O)O)/C2=C/C3=C(CC(=O)O)C(CCC(=O)O)=C4/C=C5\N=C(/C=C6/[C@@H](CCC(=O)O)[C@](C)(CC(=O)O)/C(=C/C(=N2)[C@H]1CCC(=O)O)N6[Co]N43)C(CC(=O)O)=C5CCC(=O)O
EC numbers: 2.1.1.151 (cobalt-factor II C(20)-methyltransferase)

The same reaction in each source database:
- ModelSEED rxn04046 (Cobalt-precorrin-2 C(20)-methyltransferase; RXN-8760.c; precorrin-2 C20-methyltransferase): S-Adenosyl-L-methionine + 2 H+ + Cobalt-precorrin 2 = S-Adenosyl-homocysteine + Cobalt-precorrin 3
